MNXR110457: 13-deoxycarminomycin,NADPH:oxygen oxidoreductase (13-hydroxylating)

Reaction: H(+) (MNXM1) + 13-deoxycarminomycin (MNXM5424) + O2 (MNXM735438) + NADPH (MNXM738702) = NADP(+) (MNXM5) + 13-dihydrocarminomycin (MNXM739323) + H2O (WATER)
Mass and charge balanced.
Compounds:
- H(+) (MNXM1; mnx:PROTON), H, charge 1, SMILES [H+]
- 13-deoxycarminomycin (MNXM5424; chebi:140329), C26H30NO9, charge 1, SMILES CC[C@]1(O)CC2=C(C(O)=C3C(=O)C4=C(O)C=CC=C4C(=O)C3=C2O)[C@@H](O[C@H]2C[C@H]([NH3+])[C@H](O)[C@H](C)O2)C1
- O2 (MNXM735438; chebi:15379), O2, charge 0, SMILES O=O
- NADPH (MNXM738702; chebi:57783), C21H26N7O17P3, charge -4, SMILES NC(=O)C1=CN([C@@H]2O[C@H](COP(=O)([O-])OP(=O)([O-])OC[C@H]3O[C@@H](N4C=NC5=C4N=CN=C5N)[C@H](OP(=O)([O-])[O-])[C@@H]3O)[C@@H](O)[C@H]2O)C=CC1
- NADP(+) (MNXM5; chebi:58349), C21H25N7O17P3, charge -3, SMILES NC(=O)C1=CC=C[N+]([C@@H]2O[C@H](COP(=O)([O-])OP(=O)([O-])OC[C@H]3O[C@@H](N4C=NC5=C4N=CN=C5N)[C@H](OP(=O)([O-])[O-])[C@@H]3O)[C@@H](O)[C@H]2O)=C1
- 13-dihydrocarminomycin (MNXM739323; chebi:140330), C26H30NO10, charge 1, SMILES C[C@@H]1O[C@@H](O[C@H]2C[C@](O)([C@@H](C)O)CC3=C2C(O)=C2C(=O)C4=C(O)C=CC=C4C(=O)C2=C3O)C[C@H]([NH3+])[C@@H]1O
- H2O (WATER; mnx:WATER), H2O, charge 0, SMILES [H]O[H]
EC numbers: 1.14.13.181 (13-deoxydaunorubicin hydroxylase)

The same reaction in each source database:
- KEGG R06691 (13-deoxycarminomycin,NADPH:oxygen oxidoreductase (13-hydroxylating)): 13-Deoxycarminomycin + NADPH + H+ + Oxygen <=> 13-Dihydrocarminomycin + NADP+ + H2O
- MetaCyc RXN-16478: 13-deoxycarminomycin + NADPH + H+ + dioxygen => 13-dihydrocarminomycin + NADP+ + H2O
- Rhea 56360: 13-deoxycarminomycin + NADPH + O2 + H(+) = 13-dihydrocarminomycin + NADP(+) + H2O
- ModelSEED rxn39756 (13-deoxycarminomycin,NADPH:oxygen oxidoreductase (13-hydroxylating)): NADPH + O2 + H+ + 13-Deoxycarminomycin = H2O + NADP + 13-Dihydrocarminomycin
